KCNG2 (Homo sapiens): relations recorded in Comparative Toxicogenomics Database
Gene-to-gene relations here were derived automatically, often by joining two papers through a shared chemical. They need not mean that one gene acts on the other.

KCNG2 is affected by Arsenic [PMID 25304211]; CGP 52608 [PMID 28238834]; Licochalcone B [PMID 33647349]; Resveratrol [PMID 23557933]; aflatoxin B1 [PMID 27153756]; benzo[a]pyrene [PMID 27901495]; bis(2-ethylhexyl) phthalate [PMID 31163220]; bisphenol A [PMID 31601247]; cyclosporin A [PMID 27989131]; daidzein [PMID 16963248]; formaldehyde [PMID 27905399]; genistein [PMID 16963248]; glycitein [PMID 16963248]; valproic acid [PMID 29154799].
KCNG2 is in a complex with RORA.